estramustine
Type: chemical
Organism: Homo sapiens
Identifier: CHEBI:4868

Targets:
- estramustine (chemical) up-regulates the activity of ESR1 by chemical activation. PMID 14755680
- estramustine (chemical) up-regulates the activity of ESR2 by chemical activation. PMID 14755680
- estramustine (chemical) down-regulates the activity of MAP1A by chemical inhibition. PMID 1647395
- estramustine (chemical) down-regulates the activity of MAP2 by chemical inhibition. PMID 1647395